EC 3.2.1.136: glucuronoarabinoxylan endo-1,4-beta-xylanase (BRENDA) (part 1 of 2)
Reaction: Endohydrolysis of (1->4)-beta-D-xylosyl links in some glucuronoarabinoxylans
Class: Hydrolases > Glycosylases > Glycosidases, i.e. enzymes that hydrolyse O- and S-glycosyl compounds
Synonyms: 1,4-beta-D-xylan xylanohydrolase, beta-1,4-endoxylanase, bifunctional cellulase/xylanase, endoarabinoxylanase, Endoglucanase, Endoxylanase, feraxan endoxylanase, feraxanase, GH11 endoxylanase, GH30 endoxylanase C, glucuronoxylan xylanohydrolase, glucuronoxylan xylohydrolase, glucuronoxylan-specific Xyn30D, glucuronoxylanase, M2, M4, TLX, Tx-Xyl, xylanase C, xylanase, glucuronoarabinoxylan endo-1,4-beta-, Xyn30D, XynA, XynC, XynGH30

Protein:
- Bacillus subtilis, Thermomyces lanuginosus, Thermobacillus xylanilyticus, Streptomyces turgidiscabies, Streptomyces turgidiscabies C56, Paenibacillus sp. JDR-2, Dickeya chrysanthemi, Paenibacillus amylolyticus, Paenibacillus amylolyticus KCTC 3005 [Nishitani 1988, Nishitani 1991, Nevins 1990, Bennett 1998, Boukari 2012, Maehara 2018, Rhee 2017, Suchova 2018, Nam 2016]
- beta-xylanase M2; Trichoderma longibrachiatum [Smith 2009]
- beta-xylanase M4; Aspergillus niger [Smith 2009]
- expressed in Aspergillus oryzae; Thermomyces lanuginosus [Smith 2009]
- subspecies Bacillus subtilis subtilis, strain 168; Bacillus subtilis [St John 2006]
- varieties Legat and Astuce, additionally microbial washed off activity of endoxylanase is investigated; Triticum aestivum [Dornez 2008]
- cnO (A1XM14) (fragment of 387 bp, part of the gene cxo; CDBB-531); Cellulomonas flavigena, Cellulomonas flavigena CDBB-531 [Perez-Avalos 2008]
- Cthe_3012 (A3DJS9); Acetivibrio thermocellus, Acetivibrio thermocellus DSM 1237 [Freire 2016, Verma 2016]
- Q46961; Dickeya chrysanthemi [Urbanikova 2011, Biely 2015]
- xyn30d (H6WCZ0); Paenibacillus barcinonensis [Sainz-Polo 2014]
- xynC (Q45070); Bacillus subtilis subsp. subtilis, Bacillus subtilis subsp. subtilis 168, Bacillus subtilis, Bacillus subtilis 168 [St John 2011, Puchart 2018]
- xynC (Q45070) (subsp. subtilis, strain 168, gene ynfF); Bacillus subtilis [St. John 2009]

Natural substrates and products:
- the enzyme recognizes glucuronic acid side chains along the xylan main chain and mediates the hydrolysis of the beta-1,4-xylosyl linkages of the adjacent unsubstituted xylosyl residues; Bacillus subtilis [Nishitani 1991]

Substrates and products:
- enzyme also acts on xylans, reaction of EC 3.2.1.8; Acetivibrio thermocellus, Acetivibrio thermocellus DSM 1237 [Verma 2016]
- isoform XynGH30 has high binding affinity with different xylans through an exothermic mechanism, with relatively higher affinity against arabinoxylans. The enzyme shows negligible affinity towards celluloses, pectins and other polysaccharides but predominantly interacts with ligands containing a xylan backbone (beta-1,4-xylopyranose); Acetivibrio thermocellus, Acetivibrio thermocellus DSM 1237 [Freire 2016]
- no substrates are xylan derivatives whose glucuronic acid residues have been converted to glucose, beta-1,4-xylan; product: no products are xylohomooligomers; Bacillus subtilis [Nishitani 1991]
- no substrates are xylan derivatives whose glucuronic acid residues have been converted to glucose, beta-1,4-xylan; product: structural analysis of products of maize xylan: sugar composition and glycosidic linkage composition of xylan fragments; Bacillus subtilis [Nishitani 1991]
- not: cellulose, carboxymethyl cellulose, lichenan, oat or barley beta-glucan, laminarin, dextran, starch, citrus or maize pectin, polyuronides, arabinan, galactan, arabinogalactan, yeast mannan, galactomannan; product: no products are mono-, di-, tri-, or tetramers of xylose and/or arabinose; Bacillus subtilis [Nishitani 1988]
- not: cellulose, carboxymethyl cellulose, lichenan, oat or barley beta-glucan, laminarin, dextran, starch, citrus or maize pectin, polyuronides, arabinan, galactan, arabinogalactan, yeast mannan, galactomannan; product: products from hydrolysis of extracted maize arabinoxylan: major linkages in smaller fractions are terminal arabinofuranosyl, 5-linked arabinofuranosyl, 4-linked xylopyranoslyl, 3,4-linked xylopyranosyl and terminal glucuronosyl residues; Bacillus subtilis [Nishitani 1988]
- not: larch arabino-1,4-beta-D-xylan, Rhodymenia 1,3-1,4-beta-D-xylan; Bacillus subtilis [Nevins 1990]
- not: larch arabino-1,4-beta-D-xylan, Rhodymenia 1,3-1,4-beta-D-xylan; product: no products are mono-, di-, tri-, or tetramers of xylose and/or arabinose; Bacillus subtilis [Nishitani 1988]
- not: larch arabino-1,4-beta-D-xylan, Rhodymenia 1,3-1,4-beta-D-xylan; product: products from hydrolysis of extracted maize arabinoxylan: major linkages in smaller fractions are terminal arabinofuranosyl, 5-linked arabinofuranosyl, 4-linked xylopyranoslyl, 3,4-linked xylopyranosyl and terminal glucuronosyl residues; Bacillus subtilis [Nishitani 1988]
- the enzyme releases mainly xylose and xylobiose from beechwood 4-O-methyl-D-glucuronoxylan, O-acetyl-4-O-methyl-D-glucuronoxylan and rhodymenan, the enzyme releases an acidic xylooligosaccharide from 4-O-methyl-D-glucoronoxylan, and an isomeric xylotetraose and anisomeric xylopentaose from rhodymenan, enzyme hydrolyses [1-3H]-xylooligosaccharides; Thermomyces lanuginosus [Bennett 1998]
- the enzyme requires the recognition of glucuronic acid side chains for hydrolysis and shows no activity on linear xylooligosaccharides; Streptomyces turgidiscabies, Streptomyces turgidiscabies C56 [Maehara 2018]
- 4-O-methyl-alpha-D-glucuronosyl-(1->2)-beta-D-xylopyranosyl-(1->4)-beta-D-xylopyranosyl-(1->4)-D-xylose + H2O -> ?; Dickeya chrysanthemi [Urbanikova 2011]
- 4-O-methyl-beta-D-glucuronopyranosyl-1,2-(beta-1,4-xylan) + H2O -> 4-O-methyl-beta-D-glucopyranuronosyl-(1-2)-[beta-D-xylopyranosyl-(1-4)]-beta-D-xylopyranosyl-(1-4)-beta-D-xylopyranosyl-(1-4)-beta-D-xylopyranose + ?; Bacillus subtilis [St John 2006]
- 4-O-methyl-D-glucoxylan + H2O -> ? (elimination of the carboxyl groups of substrate leads to more than 300fold reduction of specific activity); Dickeya chrysanthemi [Biely 2015]
- 4-O-methyl-D-glucuronoxylan + H2O -> 4-methyl-D-glucuronate + xylan; Paenibacillus sp. JDR-2 [Rhee 2017]
- 4-O-methyl-D-glucuronoxylan + H2O -> ?; Streptomyces turgidiscabies, Streptomyces turgidiscabies C56, Bacillus subtilis, Bacillus subtilis 168, Paenibacillus amylolyticus, Paenibacillus amylolyticus KCTC 3005 [Maehara 2018, Puchart 2018, Nam 2016]
- 4-O-methyl-D-glucuronoxylan + H2O -> ? (esterification of substrate leads to more than 300fold reduction of specific activity); Dickeya chrysanthemi [Biely 2015]
- 4-O-methyl-D-glucuronoxylan + H2O special substrate; products: (not stated); Dickeya chrysanthemi [Suchova 2018]
- 4-O-methyl-D-glucuronoxylan methyl ester + H2O -> (not stated); Dickeya chrysanthemi [Suchova 2018]
- 4-O-methyl-D-glucuronoxylan methyl ester + H2O -> ?; Dickeya chrysanthemi [Biely 2015]
- 4-O-methylglucoxylan + H2O -> (not stated); Dickeya chrysanthemi [Suchova 2018]
- 4-O-methylglucuronoxylan + H2O -> ?; Acetivibrio thermocellus [Freire 2016]
- 4-O-methylglucuronoxylan + H2O -> ? (product: the limit product is an aldouronate substituted with a single 4-O-methylglucuronate moiety penultimate to the reducing terminus); Bacillus subtilis subsp. subtilis, Bacillus subtilis subsp. subtilis 168 [St John 2011]
- arabinoxylan + H2O -> reduced sugars (azurine-cross-linked arabinoxylan); Triticum aestivum [Dornez 2008]
- arabinoxylan + H2O -> reducing sugars (39% arabinan, 62% xylan from wheat, substrate water activity range from 0.21-1.0, corresponding to 5-60% water content (dry basis); product: oligosaccharides, xylobiose, xylotriose); Aspergillus niger, Thermomyces lanuginosus, Trichoderma longibrachiatum [Smith 2009]
- beechwood xylan + H2O -> ?; Acetivibrio thermocellus, Acetivibrio thermocellus DSM 1237 [Freire 2016]
- beta-D-xylopyranosyl-(1->4)-[4-O-methyl-alpha-D-glucuronosyl-(1->2)]-beta-D-xylopyranosyl-(1->4)-beta-D-xylopyranosyl-(1->4)-D-xylose + h2O -> ?; Dickeya chrysanthemi [Urbanikova 2011]
- birchwood xylan + H2O -> ?; Acetivibrio thermocellus [Freire 2016]
- eucalyptus wood powder + H2O -> ? (the enzyme releases from eucalyptus wood powder acidic oligosaccharides of the formula MeGlcAXylnAcn-1, MeGlcAXylnAcn-2, MeGlcAXylnAcn-3 for n =5-8, and aldouronic acids of the formula MeGlcAXylnAcn-1 and MeGlcAXylnAcn-2 for n = 3-4); Bacillus subtilis, Bacillus subtilis 168 [Puchart 2018]
- feraxan + H2O -> ? (hydrolyzes feraxan both in intact maize coleophile cell wall and maize arabinoxylans extracted from cell walls with alkaline); Bacillus subtilis [Nishitani 1988]
- feraxan + H2O -> ? (i.e. feruloylated glucuronoarabinoxylans, highly specific endo-type hydrolase); Bacillus subtilis [Nishitani 1988]
- feraxan + H2O -> ? (selectively dissociates feraxan from maize cell wall); Bacillus subtilis [Nevins 1990]
- glucuronoarabinoxylan + H2O -> ? (the enzyme hydrolyzes glucuronoarabinoxylan to release a series of aldouronic acid mixtures with a methylglucuronic acid branch); Paenibacillus amylolyticus, Paenibacillus amylolyticus KCTC 3005 [Nam 2016]
- glucuronoarabinoxylan + H2O -> reduced xylose + ?; Thermobacillus xylanilyticus [Boukari 2012]
- glucuronoarabinoxylan-lignin + H2O -> reduced xylose + ? (four types of in vitro reconstituted non-covalent glucuronoarabinoxylan-model lignin nanocomposites, each displaying different lignin contents, are synthesized as enzyme substrates, method overview. The nanocomposites contain a mixture of free glucuronoarabinoxylan chains with non-covalent glucuronoarabinoxylan-lignin complexes, morphology and size distribution analysis. Increased particle size is directly related to the solubility and reactivity of coniferyl alcohol, as reflected by changes in the amount of beta-O-4 linkages. Negative correlation between the proportion and organization patterns of lignin dehydrogenation polymer in the nanocomposites and enzyme activity, kinetic analysis); Thermobacillus xylanilyticus [Boukari 2012]
- glucuronoxylan + H2O -> ?; Streptomyces turgidiscabies, Streptomyces turgidiscabies C56, Bacillus subtilis, Bacillus subtilis 168 [Maehara 2018, Puchart 2018]
- glucuronoxylan + H2O -> ? (the cleavage of the glucuronoxylan main chain takes place exclusively at the second glycosidic linkage from the branch towards the reducing end of the polysaccharide chain); Dickeya chrysanthemi [Urbanikova 2011]
- lignocellulose + H2O -> reducing sugars (aim for fuel production are natural substrates such as corn stover, switchgrass, wheat straw; product: oligosaccharides, xylobiose, xylotriose); Aspergillus niger, Thermomyces lanuginosus, Trichoderma longibrachiatum [Smith 2009]
- maize xylan + H2O -> ? (i.e. heteroxylan with glucuronic acid side chain, enzyme recognizes glucuronic acid side chains along the xylan main chain and mediates hydrolysis of beta-1,4-xylosyl linkages of adjacent unsubstituted xylosyl residues, endo-type hydrolase, possible recognition sites); Bacillus subtilis [Nishitani 1991]
- methylglucuronoxylotetraose + H2O -> ? (maximal activity); Paenibacillus sp. JDR-2 [Rhee 2017]
- oat spelt xylan + H2O -> ?; Acetivibrio thermocellus, Acetivibrio thermocellus DSM 1237 [Freire 2016]
- Remazol brilliant blue-carboxymethylcellulose + H2O -> glucose + cellobiose + cellotriose + cellotetraose + high-molecular-mass oligosaccharides (product: cellulose activity); Cellulomonas flavigena [Perez-Avalos 2008]
- rye arabinoxylan + H2O -> ?; Acetivibrio thermocellus [Freire 2016]
- rye glucuronoarabinoxylan + H2O -> ? (the enzyme shows calcium-dependent glucuronic acid binding and also some binding to arabinose in presence of calcium chelating EDTA. Recognition of uronic acid by the CBM35 domains is always dependent on calcium, which interacts with the carboxylate of the ligand. Glu129, from the loop linking beta10-beta11, is a determinant of substrate specificity); Paenibacillus barcinonensis [Sainz-Polo 2014]
- Vigna angularis xylan + H2O -> ? (i.e. heteroxylan with glucuronic acid side chain); Bacillus subtilis [Nishitani 1991]
- wheat arabinoxylan + H2O -> ?; Acetivibrio thermocellus, Acetivibrio thermocellus DSM 1237 [Freire 2016, Verma 2016]
- xylan + H2O -> xylose + arabinose + xylobiose + high-molecular-mass oligosaccharides (xylan from birchwood; product: xylanase activity); Cellulomonas flavigena [Perez-Avalos 2008]

Metals and ions:
- Ca2+ (5 mM, slightly shifts melting temperature, does not affect structure stability and binding affinity significantly); Acetivibrio thermocellus [Freire 2016]
- Ca2+ (the enzyme's catalytic CBM35 domain displays a jellyroll beta-sandwich including two calcium ions, structure overview); Paenibacillus barcinonensis [Sainz-Polo 2014]

Inhibitors (-):
- wheat kernels contain endogenous endoxylanase inhibitors that interfere with enzyme activity and differ between the wheat varieties; Triticum aestivum [Dornez 2008]
- EDTA (partial inhibition); Paenibacillus barcinonensis [Sainz-Polo 2014]

KM:
- Km-values: 5 mg/ml (Vigna angularis xylan, derivative with reduced hemiacetal at reducing end), 6.9 mg/ml (maize xylan derivative with reduced hemiacetal at reducing end); Bacillus subtilis [Nishitani 1991]
- for cellulose (0.16 mg/ml, Vmax = 971 micromol/min/mg protein); Cellulomonas flavigena [Perez-Avalos 2008]
- for xylose (0.72 mg/ml, Vmax = 2854 micromol/min/mg protein); Cellulomonas flavigena [Perez-Avalos 2008]

Specific activity:
- enzyme activity is proportional to water activity, enzyme activity as low as at a water activity of 0.59, 0.1 M sodium acetate, pH 4.5, 50 degrees Celsius; Trichoderma longibrachiatum [Smith 2009]
- enzyme activity is proportional to water activity, enzyme activity as low as at a water activity of 0.59, 0.1 M sodium acetate, pH 4.5, 60 degrees Celsius; Aspergillus niger [Smith 2009]
- enzyme activity is proportional to water activity, enzyme activity at a water activity between 0.91 and 0.83, 0.1 M sodium phosphate, pH 6.0, 60 degrees Celsius; Thermomyces lanuginosus [Smith 2009]
- only relative enzyme activities are measured: microbial endoxylanase activity is higher than endogenous enzyme activity, higher total endoxylanase activity in variety Legat than Astuce, significant lower enzyme activity in bread from washed kernels in Astuce variety not in Legat wheat; Triticum aestivum [Dornez 2008]
- 0.14 µmol/min/mg (substrate 4-O-methyl-D-glucuronoxylan methyl ester, pH 5.5, 35°C); Dickeya chrysanthemi [Biely 2015]
- 0.15 µmol/min/mg (substrate 4-O-methyl-D-glucoxylan, pH 5.5, 35°C); Dickeya chrysanthemi [Biely 2015]
- 46 µmol/min/mg (substrate 4-O-methyl-D-glucuronoxylan, pH 5.5, 35°C); Dickeya chrysanthemi [Biely 2015]
- 888.8 µmol/min/mg; Thermomyces lanuginosus [Bennett 1998]
- 9.5 µmol/min/mg (substrate wheat arabinoxylan , pH 6.0, 70°C); Acetivibrio thermocellus [Verma 2016]

Function:
- the catalytic domain folds into an (alpha/beta)8 barrel with an associated beta-structure, whereas the attached CBM35 domain displays a jellyroll beta-sandwich including two calcium ions, molecular surface of Xyn30D-CBM35, atomic interactions between Xyn30D-CBM35, the calcium ion and the GlcA ligand, overview. An extended 12-residue segment links the CBM35 to the catalytic GH30 domain. Although both domains fold in an independent manner, the linker region makes polar interactions with the catalytic domain, allowing a moderate flexibility; Paenibacillus barcinonensis [Sainz-Polo 2014]
- evolution (glucuronoxylanase Xyn30D is a modular enzyme containing a family 30 glycoside hydrolase catalytic domain and an attached carbohydrate binding module of the CBM35 family. GH30 family enzymes structure comparisons, overview); Paenibacillus barcinonensis [Sainz-Polo 2014]
- metabolism (the enzyme plays a role in depolymerization of highly substituted chemically complex xylans, it belongs to the secretome of Paenibacillus barcinonensis, a powerful xylan degrading microorganism that shows a complex set of carbohydratases, including several GH10 and GH11 xylanases); Paenibacillus barcinonensis [Sainz-Polo 2014]

Localisation:
- extracellular; Paenibacillus amylolyticus [Nam 2016]

Source tissue:
- commercial preparation; Bacillus subtilis [Nevins 1990]
- commercial preparation (industrial amylase preparation, Novo Ban L-120); Bacillus subtilis [Nishitani 1988, Nishitani 1991]
- kernel; Triticum aestivum [Dornez 2008]

Variants:
- F84A (mutant has completely lost its binding affinity towards both glucuronic acid as well as arabinose substituted xylans); Acetivibrio thermocellus [Freire 2016]
- R293A the mutation reduces the catalytic efficiency of the enzyme on 4-O-methylglucuronoxylan 18times, causes 15times decrease in specific activity on MeGlcA3Xyl4, but it does not influence low activity on linear xylooligosaccharides; Dickeya chrysanthemi [Suchova 2018]
- R296 (a disruption of the highly conserved Arg296 interaction leads to a decrease of functional specificity in the enzyme); Streptomyces turgidiscabies [Maehara 2018]
- Y28A (mutant has completely lost its binding affinity towards both glucuronic acid as well as arabinose substituted xylans); Acetivibrio thermocellus [Freire 2016]
- Y28A/F28A (mutant has completely lost its binding affinity towards both glucuronic acid as well as arabinose substituted xylans); Acetivibrio thermocellus [Freire 2016]

Subunits:
- Xyn30D is a modular enzyme; Paenibacillus barcinonensis [Sainz-Polo 2014]
- x * 100000, SDS-PAGE; Paenibacillus sp. JDR-2 [Rhee 2017]
- x * 14000, SDS-PAGE, x * 13800, calculated including His-tag; Acetivibrio thermocellus [Freire 2016]
- x * 45000, SDS-PAGE; Bacillus subtilis [Nishitani 1988]
- x * 58500, calculated from amino acid sequence; Paenibacillus amylolyticus [Nam 2016]
- x * 60000, SDS-PAGE, x * 61200, calculated; Acetivibrio thermocellus [Verma 2016]

Molecular weight:
- 13800 Da; Acetivibrio thermocellus [Freire 2016]
- 14000 Da; Acetivibrio thermocellus [Freire 2016]
- 26300 Da; Thermomyces lanuginosus [Bennett 1998]
- 45000 Da; Bacillus subtilis [Nevins 1990]
- 45000 Da (x * 45000, SDS-PAGE); Bacillus subtilis [Nishitani 1988]
- 49000 Da (SDS-PAGE); Cellulomonas flavigena [Perez-Avalos 2008]
- 60000 Da; Acetivibrio thermocellus [Verma 2016]
- 61200 Da; Acetivibrio thermocellus [Verma 2016]

pH optimum:
- 6; Acetivibrio thermocellus [Verma 2016]
- 6 (highest cellulase activity in citrate-phosphate buffer, in Tris-HCl buffer only 50% activity); Cellulomonas flavigena [Perez-Avalos 2008]
- 6-6.5; Thermomyces lanuginosus [Bennett 1998]
- 6.5-7; Bacillus subtilis [Nishitani 1988, Nevins 1990]
- 7; Paenibacillus amylolyticus [Nam 2016]
- 7 (highest cellulase activity in phosphate buffer, about 10% less activity than in citrate-phosphate buffer); Cellulomonas flavigena [Perez-Avalos 2008]
- 7 (highest xylanase activity in citrate-phosphate buffer, 10% less activity than in Tris-HCl); Cellulomonas flavigena [Perez-Avalos 2008]
- 9 (highest xylanase activity in Tris-HCl buffer); Cellulomonas flavigena [Perez-Avalos 2008]

pH range:
- 5-10 (pH 5-7: sodium citrate-phosphate buffer, pH 5-8: phosphate buffer, pH 7-10: Tris-HCl buffer); Cellulomonas flavigena [Perez-Avalos 2008]

Temperature optimum:
- 35 °C (assay at); Bacillus subtilis [Nishitani 1991]
- 37 °C (assay at); Bacillus subtilis [Nishitani 1988]
- 50 °C; Paenibacillus amylolyticus [Nam 2016]
- 50 °C (for cellulase and xylanase activity); Cellulomonas flavigena [Perez-Avalos 2008]
- 60 °C (assay at); Thermobacillus xylanilyticus [Boukari 2012]
- 70 °C; Acetivibrio thermocellus [Verma 2016]
- 75 °C; Thermomyces lanuginosus [Bennett 1998]

Temperature range:
- 30-70 °C; Cellulomonas flavigena [Perez-Avalos 2008]

pI:
- 3.7; Thermomyces lanuginosus [Bennett 1998]
- 4.3 (isoelectric focusing in 5% polyacrylamide gel, pH 3.5-10 Ampholine, 200 V, 50 min, bands visualized with Coomassie brilliant blue G250 or silver staining, standard proteins of pI 3.5-9.3); Cellulomonas flavigena [Perez-Avalos 2008]

pH stability:
- 10 (55°C, enzyme is completely stable); Thermomyces lanuginosus [Bennett 1998]
- 5-9 (60°C, enzyme is completely stable); Thermomyces lanuginosus [Bennett 1998]
- 5.5-9 (85°C, enzyme shows about 50% of its original activity); Thermomyces lanuginosus [Bennett 1998]

Thermal stability:
- 5 °C (at pH 10.0, enzyme is completely stable); Thermomyces lanuginosus [Bennett 1998]
- 60 °C (between pH 5.0-9.0, enzyme is completely stable); Thermomyces lanuginosus [Bennett 1998]
- 82 °C (melting temperature); Acetivibrio thermocellus [Freire 2016]
- 85 °C (between pH 5.5-9.0, enzyme shows about 50% loss of activity); Thermomyces lanuginosus [Bennett 1998]
- 85 °C (melting temperature, presence of 5 mM Ca2+); Acetivibrio thermocellus [Freire 2016]

Stability:
- activity preserved after 7 weeks in incubation chamber; Thermomyces lanuginosus [Smith 2009]

Storage:
- Freeze drying and concentration of washing liquid from kernels does not change endoxylanase activity.; Triticum aestivum [Dornez 2008]

Crystal structure:
- in complex with 4-O-methylaldotetrauronic acid or glucuronate, hanging drop vapor diffusion method, using 200 mM sodium tartrate and 200 mM sodium malonate (pH 7.0) in 19% (w/v) polyethylene glycol 3350; Bacillus subtilis subsp. subtilis [St John 2011]
- in complex with beta-D-xylopyranosyl-(1->4)-[4-O-methyl-alpha-D-glucuronosyl-(1->2)]-beta-D-xylopyranosyl-(1->4)-D-xylose,hanging drop vapor diffusion method, using 0.1 M imidazole/D,L-malic acid buffer (pH 7.5) and 20% (w/v) poly(ethylene glycol) 1500; Dickeya chrysanthemi [Urbanikova 2011]
- modeling of structure. The protein displays a jelly roll beta-sandwich fold presenting two potential carbohydrate binding clefts, A and B. The cleft A, is located between two loops connecting b4-b5 and b8-b9 strands. Tyr28 and Phe84 present on these loops make a planar hydrophobic binding surface to accommodate sugar ring of ligand. The cleft B, is located on concave surface of beta-sandwich fold. Tyr34 and Tyr104 make a planar hydrophobic platform, which may be inaccessible to ligand due to hindrance by Pro68; Acetivibrio thermocellus [Freire 2016]
- purified recombinant catalytic domain GH30 or extended domain CBM35, free or in complex with glucuronic acid, crystallization by mixing of 0.001 ml of 22 mg/ml protein in 20 mM Tris, pH 8.0, and 150 mM NaCl with 0.001 ml of a solution containing 20% w/v PEG 6000, 0.2 M Ca2Cl, and either 0.1 M MES, pH 6.0, or 0.1 M Hepes, pH 7.0, and equilibration by vapor diffusion at room temperature, complexes are obtained by the soaking technique using glucuronic acid or a mixture of aldotriouronic, aldotetraouronic, and aldopentaouronic acids, in a ratio of 2:2:1, cryoprotection by 20% v/v glycerol, X-ray diffraction structure determination and analysis at 2.4 A resolution, molecular replacement, modelling; Paenibacillus barcinonensis [Sainz-Polo 2014]
- purified recombinant His-tagged XynC, 5 mg/ml protein in 20 mM HEPES, 150 mM NaCl pH 7.2, is mixed with 0.2 M sodium tartrate and 20% PEG 3350, which results in a crystal-positive condition with 0.1 M sodium malonate pH 7.0, X-ray diffraction structure determination and analysis at 1.64-2.7 A resolution, molecular replacement; Bacillus subtilis [St. John 2009]

Cloning:
- Escherichia coli DH5alpha as transforming host, Escherichia coli XLI-Blue MRA (P2), cloning vector pBluescript SKII, 37 degrees Celsius, Luria-Bertoni broth; Cellulomonas flavigena [Perez-Avalos 2008]
- expressed in Bacillus subtilis strain A164delta5; Dickeya chrysanthemi [Urbanikova 2011]
- expressed in Escherichia coli; Paenibacillus amylolyticus [Nam 2016]
- expressed in Escherichia coli Rosetta DE3 cells; Paenibacillus sp. JDR-2 [Rhee 2017]
- expression of His-tagged full-length enzyme and isolated catalytic domain in Escherichia coli strain BL21Star (DE3); Paenibacillus barcinonensis [Sainz-Polo 2014]
- gene ynfF, expression of His-tagged XynC in Escherichia coli strain BL21(DE3); Bacillus subtilis [St. John 2009]

Purification:
- centrifuged supernatant concentrated with membrane filter, applied to Bio-Gel P100 gel filtration column, cellulolytic fractions pooled, lyophilized, dissolved, loaded onto hydroxylapatite column, last steps repeated, 4 degrees Celsius, purity monitored by SDS-PAGE and isoelectric focusing; Cellulomonas flavigena [Perez-Avalos 2008]
- MEP HyperCel column chromatography, SP Sepharose column chromatography, and XK 26/20 column chromatography; Dickeya chrysanthemi [Urbanikova 2011]
- recombinant His-tagged full-length enzyme and isolated catalytic domain from Escherichia coli strain BL21Star (DE3) by immobilized metal affinity chromatography; Paenibacillus barcinonensis [Sainz-Polo 2014]
- recombinant His-tagged XynC from Escherichia coli strain BL21(DE3) by nickel affinity chromatography; Bacillus subtilis [St. John 2009]
- shaking of wheat kernels with acetate buffer (25 mM, pH 5.0, 0.02% sodium azide) for 17 h, liquid phase dialyzed against 10 mM sodium acetate buffer, pH 5.0 at 7 degrees Celsius for 24 h, dialysate concentrated by freeze-drying and resuspension in water; Triticum aestivum [Dornez 2008]
- to near homogeneity; Bacillus subtilis [Nevins 1990]

Application:
- biofuel production (pre-treatment for ethanol formation from lignin-cellulose fibres more efficiently); Aspergillus niger, Thermomyces lanuginosus, Trichoderma longibrachiatum [Smith 2009]
- food industry (endogenous endoxylanase activity during fermentation and storing can have negative effects on dough, the enzyme effect depends on the wheat variety's enzyme content and inhibitor content); Triticum aestivum [Dornez 2008]

Names used:
- Agu115A; Paenibacillus sp. JDR-2 [Rhee 2017]
- beta-1,4-endoxylanase; Aspergillus niger, Thermomyces lanuginosus, Trichoderma longibrachiatum, Cellulomonas flavigena [Smith 2009, Perez-Avalos 2008]
- bifunctional cellulase/xylanase; Cellulomonas flavigena [Perez-Avalos 2008]
- endo-beta-xylanase; Paenibacillus amylolyticus [Nam 2016]
- endoglucanase; Cellulomonas flavigena [Perez-Avalos 2008]
- endoxylanase; Triticum aestivum, Bacillus subtilis, Aspergillus niger, Thermomyces lanuginosus, Trichoderma longibrachiatum, Cellulomonas flavigena [Dornez 2008, St John 2006, Smith 2009, Perez-Avalos 2008]
- GH11 endoxylanase; Thermobacillus xylanilyticus [Boukari 2012]
- GH115 alpha-glucuronidase; Paenibacillus sp. JDR-2 [Rhee 2017]
- GH30 endoxylanase C; Bacillus subtilis subsp. subtilis [St John 2011]
- GH30 xylanase; Bacillus subtilis [Puchart 2018]
- glucuronoxylan xylanohydrolase; Bacillus subtilis subsp. subtilis, Dickeya chrysanthemi [St John 2011, Suchova 2018]
- glucuronoxylan-specific xylanase A; Streptomyces turgidiscabies [Maehara 2018]
- glucuronoxylan-specific Xyn30D; Paenibacillus barcinonensis [Sainz-Polo 2014]
- glucuronoxylanase; Dickeya chrysanthemi, Paenibacillus barcinonensis [Urbanikova 2011, Sainz-Polo 2014]
- glucuronoxylanase GH30; Paenibacillus amylolyticus [Nam 2016]
- GuXN 30; Paenibacillus amylolyticus [Nam 2016]
- M2; Trichoderma longibrachiatum [Smith 2009]
- M4; Aspergillus niger [Smith 2009]
- TLX (used for bread dough); Thermomyces lanuginosus [Smith 2009]
- Tx-Xyl; Thermobacillus xylanilyticus [Boukari 2012]
- xylanase C; Bacillus subtilis [St. John 2009]
- Xyn30A; Streptomyces turgidiscabies, Dickeya chrysanthemi [Maehara 2018, Suchova 2018]
- Xyn30D; Paenibacillus barcinonensis [Sainz-Polo 2014]
- XynA; Bacillus subtilis, Dickeya chrysanthemi [St John 2006, Urbanikova 2011, Suchova 2018]
- XynC; Bacillus subtilis, Bacillus subtilis subsp. subtilis [St John 2006, St. John 2009, St John 2011]
- XynGH30; Acetivibrio thermocellus [Freire 2016, Verma 2016]

References:
[Nishitani 1988] Nishitani, K.; Nevins, D.J. Enzymic analysis of feruloylated arabinoxylans (Feraxan) derived from Zea mays cell walls. I. Purification of novel enzymes capable of dissociating Feraxan fragments from Zea mays coleoptile cell wall (1988), Plant Physiol., 87, 883-890.
[Nishitani 1991] Nishitani, K.; Nevins, D.J. Glucuronoxylan xylanohydrolase. A unique xylanase with the requirement for appendant glucuronosyl units (1991), J. Biol. Chem., 266, 6539-6543.
[Nevins 1990] Nevins, D.J.; Nishitani, K. Purification and characterization of Bacillus feraxanase, a highly specific enzyme for hydrolysis of complex polysaccharides, WO9001059 A1 (1990), PCT Int. Appl., 1990, 1-35.
[Bennett 1998] Bennett, N.A.; Ryan, J.; Biely, P.; Vrsanska, M.; Kremnicky, L.; Macris, B.J.; Kekos, D.; Christakopoulos, P.; Katapodis, P.; Claeyssens, M.; Nerinckx, W.; Ntauma, P.; Bhat, M.K. Biochemical and catalytic properties of an endoxylanase purified from the culture filtrate of Thermomyces lanuginosus ATCC 46882 (1998), Carbohydr. Res., 306, 445-455.
[Dornez 2008] Dornez, E.; Cuyvers, S.; Gebruers, K.; Delcour, J.A.; Courtin, C.M. Contribution of wheat endogenous and wheat kernel associated microbial endoxylanases to changes in the arabinoxylan population during breadmaking (2008), J. Agric. Food Chem., 56, 2246-2253.
[St John 2006] St John, F.J.; Rice, J.D.; Preston, J.F. Characterization of XynC from Bacillus subtilis subsp. subtilis strain 168 and analysis of its role in depolymerization of glucuronoxylan (2006), J. Bacteriol., 188, 8617-8626.
[Smith 2009] Smith, W.A.; Thompson, D.N.; Thompson, V.S.; Radtke, C.W.; Carter, B. Assessment of xylanase activity in dry storage as a potential method of reducing feedstock cost (2009), Appl. Biochem. Biotechnol., 154, 108-122.
[Perez-Avalos 2008] Perez-Avalos, O.; Sanchez-Herrera, L.M.; Salgado, L.M.; Ponce-Noyola, T. A bifunctional endoglucanase/endoxylanase from Cellulomonas flavigena with potential use in industrial processes at different pH (2008), Curr. Microbiol., 57, 39-44.
[St. John 2009] St. John, F.J.; Godwin, D.K.; Preston, J.F.; Pozharski, E.; Hurlbert, J.C. Crystallization and crystallographic analysis of Bacillus subtilis xylanase C (2009), Acta Crystallogr. Sect. F, 65, 499-503.
[Urbanikova 2011] Urbanikova, L.; Vrsanska, M.; Morkeberg Krogh, K.B.; Hoff, T.; Biely, P. Structural basis for substrate recognition by Erwinia chrysanthemi GH30 glucuronoxylanase (2011), FEBS J., 278, 2105-2116.
[St John 2011] St John, F.J.; Hurlbert, J.C.; Rice, J.D.; Preston, J.F.; Pozharski, E. Ligand bound structures of a glycosyl hydrolase family 30 glucuronoxylan xylanohydrolase (2011), J. Mol. Biol., 407, 92-109.
[Boukari 2012] Boukari, I.; Remond, C.; ODonohue, M.; Chabbert, B. Effect of lignin content on a GH11 endoxylanase acting on glucuronoarabinoxylan-lignin nanocomposites (2012), Carbohydr. Polym., 89, 423-431.
[Sainz-Polo 2014] Sainz-Polo, M.A.; Valenzuela, S.V.; Gonzalez, B.; Pastor, F.I.; Sanz-Aparicio, J. Structural analysis of glucuronoxylan-specific Xyn30D and its attached CBM35 domain gives insights into the role of modularity in specificity (2014), J. Biol. Chem., 289, 31088-31101.
[Freire 2016] Freire, F.; Verma, A.; Bule, P.; Alves, V.; Fontes, C.; Goyal, A.; Najmudin, S. Conservation in the mechanism of glucuronoxylan hydrolysis revealed by the structure of glucuronoxylan xylanohydrolase (CtXyn30A) from Clostridium thermocellum (2016), Acta Crystallogr. Sect. D, 72, 1162-1173.
[Biely 2015] Biely, P.; Malovikova, A.; Hirsch, J.; Morkeberg Krogh, K.B.; Ebringerova, A. The role of the glucuronoxylan carboxyl groups in the action of endoxylanases of three glycoside hydrolase families: A study with two substrate mutants (2015), Biochim. Biophys. Acta, 1850, 2246-2255.
[Verma 2016] Verma, A.; Goyal, A. A novel member of family 30 glycoside hydrolase subfamily 8 glucuronoxylan endo-beta-1,4-xylanase (CtXynGH30) from Clostridium thermocellum orchestrates catalysis on arabinose decorated xylans (2016), J. Mol. Catal. B, 129, 6-14.
[Maehara 2018] Maehara, T.; Yagi, H.; Sato, T.; Ohnishi-Kameyama, M.; Fujimoto, Z.; Kamino, K.; Kitamura, Y.; St John, F.; Yaoi, K.; Kaneko, S. GH30 glucuronoxylan-specific xylanase from Streptomyces turgidiscabies C56 (2018), Appl. Environ. Microbiol., 84, e01850-17 .
[Rhee 2017] Rhee, M.S.; Sawhney, N.; Kim, Y.S.; Rhee, H.J.; Hurlbert, J.C.; St John, F.J.; Nong, G.; Rice, J.D.; Preston, J.F. GH115 alpha-glucuronidase and GH11 xylanase from Paenibacillus sp. JDR-2 potential roles in processing glucuronoxylans (2017), Appl. Microbiol. Biotechnol., 101, 1465-1476 .
[Puchart 2018] Puchart, V.; Fra?ova, L.; M?rkeberg Krogh, K.B.R.; Hoff, T.; Biely, P. Action of different types of endoxylanases on eucalyptus xylan in situ (2018), Appl. Microbiol. Biotechnol., 102, 1725-1736 .
[Suchova 2018] Suchova, K.; Kozmon, S.; Puchart, V.; Malovikova, A.; Hoff, T.; Morkeberg Krogh, K.B.R.; Biely, P. Glucuronoxylan recognition by GH 30 xylanases A study with enzyme and substrate variants (2018), Arch. Biochem. Biophys., 643, 42-49 .
[Nam 2016] Nam, g.; Jang, M.; Kim, M.; Lee, J.; Lee, M.; Kim, T. Enzymatic characterization of Paenibacillus amylolyticus xylanases GH10 and GH30 for xylan hydrolysis (2016), Korean J. Microbiol., 52, 463-472 .